Bone marrow adipocytes are responsive to neurotransmitter- and hormone-induced lipolytic pathways
Neural regulation of bone marrow adipose tissue. Xiao Zhang, et al. Best Pract Res Clin Endocrinol Metab. ;35(4):101522-101522. PMC8440660, F2

Local neurotransmitters secreted by sympathetic (green) and sensory (yellow) neurons and circulating neurotransmitters and hormones from the vasculature (red) act directly on G protein-coupled receptors (GPCR) on the membrane of the bone marrow adipocytes. Depending on the summative activation of cytoplasmic G-stimulatory or G-inhibitory proteins, this has the potential to activate the cAMP/PKA signaling pathway (*), leading to the phosphorylation of lipid droplet-associated protein perilipin and a series of lipases including adipose triglyceride lipase (ATGL), hormone-sensitive lipase (HSL), and monoacylglycerol lipase (MGL) that convert triglycerides to diacylglycerol, monoacylglycerol, and eventually to fatty acids (FFA) and glycerol that can be released from the adipocyte for energy use by other cells.

Automatic matches of the figure's words to Homo sapiens gene names (unchecked): FZD4, NMUR1, LPAR3, LGR6, MRGPRX3, MRGPRX4, GPR151, OXER1, GPRC6A, MRGPRX1, VN1R17P, GPR166P, GRM1, GRM2, GRM3, GRM4, GRM5, GRM6, GRM7, GRM8, CASR, GABBR1, GABBR2, GPR156, GPR158, GPR179, GPRC5A, GPRC5B, GPRC5C, GPRC5D, PRKAR1A, PRKAR1B, PRKAR2A, PRKAR2B, PRKACA, PRKACB, PRKACG, PNPLA2, LIPE, CLEC10A, MGLL
